Organisms with evidence: Arabidopsis thaliana, Catharanthus roseus, Chrysosplenium americanum, Eustoma grandiflorum, Flaveria bidentis, Flaveria chlorifolia, Medicago sativa, Petunia x hybrida, Pisum sativum, Pueraria montana, Sesbania rostrata, Vigna radiata
Source: PlantCyc 17.0

Reactions in order (part 4 of 6):
18. quercetin 3-sulfate + 3'-phosphoadenylyl-sulfate => adenosine 3',5'-bisphosphate + H+ + quercetin-3,3'-bissulfate (EC 2.8.2.26)
   enzyme: quercetin 3-sulfate 3'-sulfotransferase [Flaveria chlorifolia], gene not recorded
19. quercetin-3,3'-bissulfate + 3'-phosphoadenylyl-sulfate => adenosine 3',5'-bisphosphate + quercetin 3,3',7-trissulfate (EC 2.8.2.28)
   no enzyme is linked to this step in the database
20. quercetin 3,3',7-trissulfate + 3'-phosphoadenylyl-sulfate => adenosine 3',5'-bisphosphate + H+ + quercetin 3 3',4',7-tetrasulfate
   no enzyme is linked to this step in the database
21. quercetin 3-sulfate + 3'-phosphoadenylyl-sulfate => adenosine 3',5'-bisphosphate + H+ + quercetin-3,4'-bissulfate (EC 2.8.2.27)
   enzyme: quercetin 3-sulfate 4'-sulfotransferase [Flaveria chlorifolia], gene not recorded
   follows step 17
22. quercetin-3,4'-bissulfate + 3'-phosphoadenylyl-sulfate => adenosine 3',5'-bisphosphate + quercetin 3,4',7-trisulfate
   no enzyme is linked to this step in the database
23. quercetin 3,4',7-trisulfate + 3'-phosphoadenylyl-sulfate => adenosine 3',5'-bisphosphate + H+ + quercetin 3 3',4',7-tetrasulfate
   no enzyme is linked to this step in the database
24. isorhamnetin + 3'-phosphoadenylyl-sulfate => adenosine 3',5'-bisphosphate + H+ + isorhamnetin 3-sulfate
   enzyme: isorhamnetin 3-sulfotransferase [Flaveria bidentis], gene not recorded
   follows step 15
25. isorhamnetin 3-sulfate + 3'-phosphoadenylyl-sulfate => H+ + adenosine 3',5'-bisphosphate + isorhamnetin 3, 4'-bisulfate
   enzyme: isorhamnetin 3-sulphate 4'-sulfotransferase [Flaveria chlorifolia], gene not recorded
26. UDP-α-D-glucose + kaempferol => kaempferol 3-O-β-D-glucoside + UDP + H+ (EC 2.4.1.91)
   enzyme: kaempferol 3-O-glucosyltransferase [Rosa hybrid cultivar], encoded by UF3GT2. Note: A cDNA library derived from young, colored leaves of Rosa hybrid cultivar was employed to identify potential flavonol 3-O-glucosyltransferases using UF3GT fragments from Gentiana as a template. The resulting cDNA was recombinantly expressed in yeast and studied with regard to molecular function and biochemical properties. The recombinant flavonol 3-O-glucosyltransferase (UF3GT2) demonstrated a strict substrate affinity towards flavonol aglycones such as quercetin (100% relative activity), myricetin (43%) and kaempferol (42%) and did not glucosylate anthocyanins. The formed 3-O-glucosides, i.e. quercetin-3-glucoside, kaempferol-3-glucoside and myricetin 3-O-glucoside have been found in various rose cultivars. UF3GT2 transcripts were found especially at stage 3 of flower development (sepals open and petals are pink) and were co-expressed along with flavonol synthase indicating their involvement in flower pigmentation processes. Phylogenetic analysis also pointed towards an early gene duplication from UF3GT1 (anthocyanidin 3-O-glucosyltransferase; Rosa hybrid cultivar) before speciation.
   enzyme: kaempferol 3-O-glucosyltransferase [Citrus x paradisi], encoded by F3OGT; inhibited by Cu2+, diacetyl, tetranitromethane, UDP (allosteric), 2,4-dinitrobenzenesulfonyl chloride, 5,5'-dithio-bis-2-nitrobenzoate, 1-fluoro-2,4-dinitrobenzene, Fe2+, Zn2+, N-bromosuccinimide, diethylpyrocarbonate; evidence: PMID 19733370. Note: A flavonol glucosyltransferase in Citrus paradise was identified and cloned using primers of a homologue glucosyltransferase from Citrus sinensis. The cDNA was expressed in Escherichia coli and shown to encode a flavonol 3-O-glucosyltransferase (F3OGT) with affinity towards the flavonol aglycones quercetin, kaempferol and myricetin catalyzing the formation of the corresponding 3-O-glucosides, i.e. quercetin-3-glucoside, kaempferol-3-glucoside and myricetin 3-O-glucoside. All other tested substrates, i.e. flavanone, dihydroflavonols, flavone, isoflavone and anthocyanidine were not accepted. The flavonol 3-O-glucosyltransferase regiospecifically glucosylated the flavonol 3-O position of ring C but was shown to depend in enzyme activity on the hydroxylation pattern of the B-ring. O-methylated flavonols (B-ring) were not accepted at all and the hydroxyl 3',4'-position (quercetin) was favored over both 4' (kaempferol) and 3',4',5'-position (myricetin). Quercetin was preferred under non-limiting substrate conditions whereas the enzyme exhibited the highest enzyme efficiency (Kcat/Km) towards kaempferol indicating a more efficient substrate binding at the active site than the other tested flavonols. Using inhibitors which are known to modify certain amino acids the importance of cysteine, histidine, arginine, tryptophan, and tyrosine residues for enzymatic activity was emphasized.
   enzyme: UDP-glucose:kaempferol 3-O-beta-D-glucosyltransferase [Citrus x paradisi], encoded by FGT; evidence: PMID 19733370. Note: A cDNA clone was isolated from Citrus x paradisi. The cDNA encoded a protein that is 96% homologous to C.sinensis FGT. The enzyme catalyzed the glycosylation of flavonol aglycones a quercetin, kaempferol and myricetin. This enzyme does not glucosylate the anthocyanadin, cyanidin unlike many FGT's isolated from other species.
   enzyme: flavonol 3-O-glucosyltransferase [Arabidopsis thaliana], encoded by UGT73B2 (AT4G34135); evidence: PMID 14697269. Note: The cDNA encoding a flavonol 3-O-glucosyltransferase (AtGT-1) was isolated from Arabidopsis thaliana. Its molecular function of attaching glucose to the 3-O-position of the C-ring was confirmed as recombinant protein expressed in E. coli. However, although the enzyme preferred to glucosylate the 3-O-position of flavonols such as kaempferol, quercetin and isorhamnetin, flavonoids missing the 3-hydroxyl group such as the flavanones eriodictyol and naringenin or the flavones luteolin and apigenin were glucosylated with high efficiency at the 7-O-position of the A-ring. In contrary to the reported substrate specificity of this enzyme another author reported the characterization of an enzyme encoded by the same locus (At4g34135) that has been specific for the 7-O-position (A-ring) of flavonols, flavanones and flavones but also had a lower affinity to glucosylate the 3-O-position (C-ring) of kaempferol and quercetin, eventually also forming the flavonol 3,5-diglucosides. The reversed position preference of the two reported enzymes originating from the same locus remains to be validated but may reflect the low substrate specificity of that glucosyltransferase (UGT73B2). Additional information: The Arabidopsis locus At4g34135 consists of two splice variants (At4g34135.1 and At4g34135.2)
   enzyme: flavonol 3-O-glucosyltransferase [Pisum sativum], gene not recorded; inhibited by UDP (allosteric), UDP; evidence: PMID 160697, 6462109. Note: Glucosyltransferases involved in the production of flavonol triglucoside have been identified in crude enzyme extracts from Pisum sativum seedlings. It could be shown that three different glucosyltransferases are involved in the sequential glucosylation of flavonol aglycones such as kaempferol, quercetin and myrecitin. The partially purified kaempferol 3-O-glucosyltransferase accepted only flavonol aglycones forming the corresponding flavonol 3-O-monoglucoside but was unable to glucosylate resultant mono- or diglucoside. Although the enzyme could use TDP-glucose, UDP-glucose was the preferred donor with a threefold higher rate of glucose incorporation.
27. UDP-α-D-glucose + kaempferol 3-O-β-D-glucoside => H+ + kaempferol 3-O-β-D-glucosyl-(1->2)-β-D-glucoside + UDP (EC 2.4.1.239)
   enzyme: flavonol 3-O-glucoside glucosyltransferase [Pisum sativum], gene not recorded; inhibited by UDP (allosteric), UDP; evidence: PMID 160697, 6462109. Note: Glucosyltransferases involved in the production of flavonol triglucoside have been identified in crude enzyme extracts from Pisum sativum seedlings. It could be shown that three different glucosyltransferases are involved in the sequential glucosylation of flavonol aglycones such as kaempferol, quercetin and myrecitin. The partially purified flavonol 3-O-glucoside glucosyltransferase accepted only flavonol 3-O-monoglucosides forming the corresponding flavonol 3-O-diglucoside but was unable to glucosylate flavonol aglycones or diglucosides. The enzyme specifically attached glucose to the 2'-position of the kaempferol 3-O-glucose moiety. Although the enzyme could use TDP-glucose, UDP-glucose was the preferred donor with a threefold higher rate of glucose incorporation.
28. kaempferol 3-O-β-D-glucosyl-(1->2)-β-D-glucoside + UDP-β-L-rhamnose => kaempferol 3-O-β-D-glucosyl-(1->2)-β-D-glucoside-7-O-α-L-rhamnoside + UDP (EC 2.4.1)
   enzyme: kaempferol 3-sophoroside 7-O-rhamnosyltransferase [Arabidopsis thaliana], encoded by UGT89C1 (AT1G06000); evidence: PMID 17314094. Note: Utilizing transcriptome coexpression analysis comparing the correlation of the expression of known flavonoid biosynthetic genes with candidate genes a potential glycosyltransferase gene was identified in Arabidopsis thaliana. The gene (UGT89C1/At1g06000) encoded a flavonol 7-O-rhamnosyltransferase which exclusively rhamnosylated the 7-position of flavonol mono- and diglucosides and could only utilize UDP-β-L-rhamnose as sugar donor. The molecular function of the flavonol 7-O-rhamnosyltransferase was confirmed through T-DNA mutants with an transcriptional blocked UGT89C1. The metabolic profile of the knock-out mutant lacked all typical rhamnosylated compounds usually dominating the Arabidopsis wildtyp. The full length cDNA encoding the flavonol 7-O-rhamnosyltransferase was recombinant expressed in Escherichia coli and characterized in terms of catalytic properties. The flavonol 7-O-rhamnosyltransferase was able to catalyze the formation of kaempferol-3-rhamnoside-7-rhamnoside from kaempferol-3-rhamnoside, kaempferol-3-glucoside-7-rhamnoside from kaempferol-3-glucoside, kaempferol-3-O-gentiobioside-7-O-rhamnoside from kaempferol-3-gentiobioside and kaempferol 3-O-rhamnosyl(1->2)glucoside-7-O-rhamnoside from kaempferol 3-O-β-D-glucosyl-(1->2)-glucoside. When quercetin mono- and diglucosides were used as substrates the flavonol 7-O-rhamnosyltransferase converted with lower efficiency quercetin 3-O-rhamnoside to quercetin-3-rhamnoside-7-rhamnoside and with high efficiency quercetin-3-glucoside to quercetin-3-O-glucoside-7-O-rhamnoside, quercetin 3-O-sophoroside to quercetin 3-O-rhamnosyl(1->2)glucoside-7-O-rhamnoside and quercetin-3-gentiobioside to quercetin 3-O-gentiobioside-7-O-rhamnoside. The flavonol 7-O-rhamnosyltransferase was highly expressed in floral buds but showed only a low expression in roots, stems and siliques. Whereas the kaempferol glycosides dominated in leaves, quercetin glycosides were more abundant in floral buds and flowers.
29. kaempferol 3-O-β-D-glucoside + UDP-α-D-glucose => kaempferol 3-O-β-gentiobioside + UDP (EC 2.4.1)
   enzyme: kaempferol-3-O-glucoside 1,6-glucosyltransferase [Catharanthus roseus], gene not recorded (protein curcumin glucoside 1,6-glucosyltransferase); activated by (-)-methyl jasmonate; evidence: PMID 17940060. Note: A UDP-α-D-glucose dependent curcumin glucoside 1,6-glucosyltransferase (UCGGT) was identified, purified and catalytically characterized from methyl jasmonate treated cultured cells of Catharanthus roseus. The UCGGT transferred β-D-glucose with strict regioselectivity (1->6) to various flavonoid glucosides, hence biosynthesizing the respective gentioside derivatives. When curcumin monoglucoside was provided as substrate UCGGT was able to catalyze the in vitro formation of curcumin 4'-O-β-D-gentiobioside. In the case of curcumin diglucoside as substrate UCGGT catalyzed the sequential, regioselective 1->6 addition of β-D-glucose to the 4'-positioned glucose (A-ring) and the 4"-positioned glucose (B-ring) forming curcumin 4'-O-β-D-gentiobiosyl 4''-O-β-D-glucoside and curcumin 4',4''-O-β-D-digentiobioside, respectively. In addition, UCGGT catalyzed the corresponding gentiobioside formation of flavonol and flavone glucosides. The preferred activated sugar donor for the curcumin glucoside 1,6-glucosyltransferase was UDP-α-D-glucose but the enzyme also exhibited a relative activity of 26% towards UDP-α-D-galactose.
   enzyme: kaempferol-3-O-glucoside 1,6-glucosyltransferase [Catharanthus roseus], encoded by UGT3; activated by (-)-methyl jasmonate; evidence: PMID 19561332. Note: The cDNA encoding a flavonoid glucoside 1,6-glucosyltransferase was identified from a cDNA library of methyl jasmonate induced Catharanthus roseus cultured cells. The cDNA was expressed in Escherichia coli, purified and characterized with regard to molecular function and catalytic properties. The flavonoid glucoside 1,6-glucosyltransferase (UGT3) was able to catalyze the sequential sugar chain elongation of quercetin-3-glucoside to yield, over time, quercetin-3-gentiobioside, quercetin-3-gentiotrioside and quercetin-3-gentiotetraside. UGT3 only exhibited activity with β-D-glucose and catalyzed the 1,6-addition of β-D-glucose to another β-D-glucose molecule, hence forming gentiosides of varying length. The enzyme did not work on aglycones but accepted a broader spectrum of glucosylated phenolics including flavonole, flavone, isoflavone, polyketide and lignans. It appears that with regard to turnover efficiency (Kcat) the number of hydroxyl groups on ring B influences the enzyme activity. The glucosidic conversion of flavonoids with single 4'-OH groups on the B-ring was more efficient than with flavonoids possessing multiple hydroxyl groups. These results indicate that UGT3 recognizes both aglycone and glycone structure of potential substrates. A homology-based model structure of UGT3 docked with quercetin-3-glucoside and β-D-glucose indicated the importance of His125 and Asn206 for providing a wide enough pocket for the flavonoid glucosides to bind. His125 was also involved in the acceptor stabilization in the active center. UGT3 transcripts were only detected in leaves of Catharanthus roseus. The in vivo function of UGT3 as flavonoid glucosyltransferase remains to be shown as flavonoid gentiosides have not yet been reported from Catharanthus indicating another or additional function of the glucosyltransferase in xenobitics detoxification.
   follows step 26
30. kaempferol 3-O-β-gentiobioside + UDP-β-L-rhamnose => H+ + kaempferol-3-O-β-gentiobioside-7-O-α-L-rhamnoside + UDP (EC 2.4.1)
   enzyme: kaempferol 3-gentiobioside 7-O-rhamnosyltransferase [Arabidopsis thaliana], encoded by UGT89C1 (AT1G06000); evidence: PMID 17314094. Note: Utilizing transcriptome coexpression analysis comparing the correlation of the expression of known flavonoid biosynthetic genes with candidate genes a potential glycosyltransferase gene was identified in Arabidopsis thaliana. The gene (UGT89C1/At1g06000) encoded a flavonol 7-O-rhamnosyltransferase which exclusively rhamnosylated the 7-position of flavonol mono- and diglucosides and could only utilize UDP-β-L-rhamnose as sugar donor. The molecular function of the flavonol 7-O-rhamnosyltransferase was confirmed through T-DNA mutants with an transcriptional blocked UGT89C1. The metabolic profile of the knock-out mutant lacked all typical rhamnosylated compounds usually dominating the Arabidopsis wildtyp. The full length cDNA encoding the flavonol 7-O-rhamnosyltransferase was recombinant expressed in Escherichia coli and characterized in terms of catalytic properties. The flavonol 7-O-rhamnosyltransferase was able to catalyze the formation of kaempferol-3-rhamnoside-7-rhamnoside from kaempferol-3-rhamnoside, kaempferol-3-glucoside-7-rhamnoside from kaempferol-3-glucoside, kaempferol-3-O-gentiobioside-7-O-rhamnoside from kaempferol-3-gentiobioside and kaempferol 3-O-rhamnosyl(1->2)glucoside-7-O-rhamnoside from kaempferol 3-O-β-D-glucosyl-(1->2)-glucoside. When quercetin mono- and diglucosides were used as substrates the flavonol 7-O-rhamnosyltransferase converted with lower efficiency quercetin 3-O-rhamnoside to quercetin-3-rhamnoside-7-rhamnoside and with high efficiency quercetin-3-glucoside to quercetin-3-O-glucoside-7-O-rhamnoside, quercetin 3-O-sophoroside to quercetin 3-O-rhamnosyl(1->2)glucoside-7-O-rhamnoside and quercetin-3-gentiobioside to quercetin 3-O-gentiobioside-7-O-rhamnoside. The flavonol 7-O-rhamnosyltransferase was highly expressed in floral buds but showed only a low expression in roots, stems and siliques. Whereas the kaempferol glycosides dominated in leaves, quercetin glycosides were more abundant in floral buds and flowers.
31. UDP-α-D-glucose + kaempferol 3-O-β-D-glucoside => kaempferol 3,7-bis-O-β-D-glucoside + UDP (EC 2.4.1)
   enzyme: flavonol 7-O-glucosyltransferase [Arabidopsis thaliana], encoded by UGT73B2 (AT4G34135); evidence: PMID 14697269. Note: The cDNA encoding a flavonol 3-O-glucosyltransferase (AtGT-1) was isolated from Arabidopsis thaliana. Its molecular function of attaching glucose to the 3-O-position of the C-ring was confirmed as recombinant protein expressed in E. coli. However, although the enzyme preferred to glucosylate the 3-O-position of flavonols such as kaempferol, quercetin and isorhamnetin, flavonoids missing the 3-hydroxyl group such as the flavanones eriodictyol and naringenin or the flavones luteolin and apigenin were glucosylated with high efficiency at the 7-O-position of the A-ring. In contrary to the reported substrate specificity of this enzyme another author reported the characterization of an enzyme encoded by the same locus (At4g34135) that has been specific for the 7-O-position (A-ring) of flavonols, flavanones and flavones but also had a lower affinity to glucosylate the 3-O-position (C-ring) of kaempferol and quercetin, eventually also forming the flavonol 3,5-diglucosides. The reversed position preference of the two reported enzymes originating from the same locus remains to be validated but may reflect the low substrate specificity of that glucosyltransferase (UGT73B2). Additional information: The Arabidopsis locus At4g34135 consists of two splice variants (At4g34135.1 and At4g34135.2)
   follows step 26
32. kaempferol + UDP-β-L-rhamnose => H+ + kaempferol-3-O-α-L-rhamnopyranoside + UDP (EC 2.4.1)
   enzyme: flavonol-3-O-rhamnosyltransferase [Arabidopsis thaliana], encoded by UGT78D1 (AT1G30530); evidence: PMID 12900416. Note: Using a functional genomics approach to identify candidate genes in mutant lines of Arabidopsis lacking the commonly found flavonol-3-O-rhamnoside-7-O-rhamnosides, the cDNA encoding UDP-rhamnose:flavonol-3-O-rhamnosyltransferase (UGT78D1) was isolated from Arabidopsis thaliana. Its molecular function of attaching a rhamnosyl residue to the 3-O-position of the flavonols kaempferol and quercetin was confirmed by expressing and characterizing the recombinant protein in E. coli. The glycosylation pattern obtained from UGT78D1 mutants and the preference of the 7-O-glucosyltransferase (UGT73C6) for glycosides rather than flavonol aglycons indicates that the 3-O-rhamnosylation is the first step in forming the predominant flavonol diglycosides (flavonol 3-O-rhamnoside-7-O-rhamnoside, flavonol 3-O-rhamnoside-7-O-glucoside) present in Arabidopsis.
33. UDP-α-D-glucose + kaempferol-3-O-α-L-rhamnopyranoside => kaempferol 7-O-β-D-glucoside-3-O-α-L-rhamnoside + UDP (EC 2.4.1)
   enzyme: flavonol-3-O-glycoside-7-O-glucosyltransferase [Arabidopsis thaliana], encoded by UGT73C6 (AT2G36790); evidence: PMID 12900416. Note: Using a functional genomics approach to identify candidate genes in mutant lines of Arabidopsis lacking the commonly found flavonol-3-O-rhamnoside-7-O-rhamnosides, the cDNA encoding UDP-glucose:flavonol-3-O-glycoside-7-O-glucosyltransferase (UGT73C6) was isolated from Arabidopsis thaliana. Its molecular function of attaching a glucosyl residue to the 7-O-position of the flavonols kaempferol, quercetin and their 3-O-glycoside derivatives was confirmed by expressing and characterizing the recombinant protein in E. coli. UGT73C6 expressed a 10 time higher specific activity towards kaempferol/quercetin 3-O-rhamnoside in comparison to the corresponding aglycones. The glycosylation pattern obtained from UGT78D1 mutants and the preference of the 7-O-glucosyltransferase (UGT73C6) for glycosides indicates that the 7-O-glucosylation is the second step in forming the predominant flavonol diglycosides (flavonol 3-O-rhamnoside-7-O-rhamnoside, flavonol 3-O-rhamnoside-7-O-glucoside) present in Arabidopsis.
34. kaempferol-3-O-α-L-rhamnopyranoside + UDP-β-L-rhamnose => kaempferol-3,7-bis-O-α-L-rhamnoside + UDP (EC 2.4.1)
   enzyme: kaempferol 3-rhamnoside 7-O-rhamnosyltransferase [Arabidopsis thaliana], encoded by UGT89C1 (AT1G06000); evidence: PMID 17314094. Note: Utilizing transcriptome coexpression analysis comparing the correlation of the expression of known flavonoid biosynthetic genes with candidate genes a potential glycosyltransferase gene was identified in Arabidopsis thaliana. The gene (UGT89C1/At1g06000) encoded a flavonol 7-O-rhamnosyltransferase which exclusively rhamnosylated the 7-position of flavonol mono- and diglucosides and could only utilize UDP-β-L-rhamnose as sugar donor. The molecular function of the flavonol 7-O-rhamnosyltransferase was confirmed through T-DNA mutants with an transcriptional blocked UGT89C1. The metabolic profile of the knock-out mutant lacked all typical rhamnosylated compounds usually dominating the Arabidopsis wildtyp. The full length cDNA encoding the flavonol 7-O-rhamnosyltransferase was recombinant expressed in Escherichia coli and characterized in terms of catalytic properties. The flavonol 7-O-rhamnosyltransferase was able to catalyze the formation of kaempferol-3-rhamnoside-7-rhamnoside from kaempferol-3-rhamnoside, kaempferol-3-glucoside-7-rhamnoside from kaempferol-3-glucoside, kaempferol-3-O-gentiobioside-7-O-rhamnoside from kaempferol-3-gentiobioside and kaempferol 3-O-rhamnosyl(1->2)glucoside-7-O-rhamnoside from kaempferol 3-O-β-D-glucosyl-(1->2)-glucoside. When quercetin mono- and diglucosides were used as substrates the flavonol 7-O-rhamnosyltransferase converted with lower efficiency quercetin 3-O-rhamnoside to quercetin-3-rhamnoside-7-rhamnoside and with high efficiency quercetin-3-glucoside to quercetin-3-O-glucoside-7-O-rhamnoside, quercetin 3-O-sophoroside to quercetin 3-O-rhamnosyl(1->2)glucoside-7-O-rhamnoside and quercetin-3-gentiobioside to quercetin 3-O-gentiobioside-7-O-rhamnoside. The flavonol 7-O-rhamnosyltransferase was highly expressed in floral buds but showed only a low expression in roots, stems and siliques. Whereas the kaempferol glycosides dominated in leaves, quercetin glycosides were more abundant in floral buds and flowers.
   follows step 32
35. kaempferol 3-O-β-D-glucoside + UDP-β-L-rhamnose => kaempferol-3-O-β-D-glucopyranoside-7-O-α-L-rhamnopyranoside + UDP (EC 2.4.1)
   enzyme: kaempferol 3-glucoside 7-O-rhamnosyltransferase [Arabidopsis thaliana], encoded by UGT89C1 (AT1G06000); evidence: PMID 17314094. Note: Utilizing transcriptome coexpression analysis comparing the correlation of the expression of known flavonoid biosynthetic genes with candidate genes a potential glycosyltransferase gene was identified in Arabidopsis thaliana. The gene (UGT89C1/At1g06000) encoded a flavonol 7-O-rhamnosyltransferase which exclusively rhamnosylated the 7-position of flavonol mono- and diglucosides and could only utilize UDP-β-L-rhamnose as sugar donor. The molecular function of the flavonol 7-O-rhamnosyltransferase was confirmed through T-DNA mutants with an transcriptional blocked UGT89C1. The metabolic profile of the knock-out mutant lacked all typical rhamnosylated compounds usually dominating the Arabidopsis wildtyp. The full length cDNA encoding the flavonol 7-O-rhamnosyltransferase was recombinant expressed in Escherichia coli and characterized in terms of catalytic properties. The flavonol 7-O-rhamnosyltransferase was able to catalyze the formation of kaempferol-3-rhamnoside-7-rhamnoside from kaempferol-3-rhamnoside, kaempferol-3-glucoside-7-rhamnoside from kaempferol-3-glucoside, kaempferol-3-O-gentiobioside-7-O-rhamnoside from kaempferol-3-gentiobioside and kaempferol 3-O-rhamnosyl(1->2)glucoside-7-O-rhamnoside from kaempferol 3-O-β-D-glucosyl-(1->2)-glucoside. When quercetin mono- and diglucosides were used as substrates the flavonol 7-O-rhamnosyltransferase converted with lower efficiency quercetin 3-O-rhamnoside to quercetin-3-rhamnoside-7-rhamnoside and with high efficiency quercetin-3-glucoside to quercetin-3-O-glucoside-7-O-rhamnoside, quercetin 3-O-sophoroside to quercetin 3-O-rhamnosyl(1->2)glucoside-7-O-rhamnoside and quercetin-3-gentiobioside to quercetin 3-O-gentiobioside-7-O-rhamnoside. The flavonol 7-O-rhamnosyltransferase was highly expressed in floral buds but showed only a low expression in roots, stems and siliques. Whereas the kaempferol glycosides dominated in leaves, quercetin glycosides were more abundant in floral buds and flowers.
   follows step 26
36. UDP-α-D-glucose + kaempferol => H+ + kaempferol 7-O-glucoside + UDP (EC 2.4.1.237)
   enzyme: flavonol 7-O-glucosyltransferase [Arabidopsis thaliana], encoded by UGT73B2 (AT4G34135); evidence: PMID 14697269. Note: The cDNA encoding a flavonol 3-O-glucosyltransferase (AtGT-1) was isolated from Arabidopsis thaliana. Its molecular function of attaching glucose to the 3-O-position of the C-ring was confirmed as recombinant protein expressed in E. coli. However, although the enzyme preferred to glucosylate the 3-O-position of flavonols such as kaempferol, quercetin and isorhamnetin, flavonoids missing the 3-hydroxyl group such as the flavanones eriodictyol and naringenin or the flavones luteolin and apigenin were glucosylated with high efficiency at the 7-O-position of the A-ring. In contrary to the reported substrate specificity of this enzyme another author reported the characterization of an enzyme encoded by the same locus (At4g34135) that has been specific for the 7-O-position (A-ring) of flavonols, flavanones and flavones but also had a lower affinity to glucosylate the 3-O-position (C-ring) of kaempferol and quercetin, eventually also forming the flavonol 3,5-diglucosides. The reversed position preference of the two reported enzymes originating from the same locus remains to be validated but may reflect the low substrate specificity of that glucosyltransferase (UGT73B2). Additional information: The Arabidopsis locus At4g34135 consists of two splice variants (At4g34135.1 and At4g34135.2)
   enzyme: flavonol 7-O-glucosyltransferase [Arabidopsis thaliana], encoded by UGT73B1 (AT4G34138). Note: The Arabidopsis thaliana UGT73B1 gene was shown to encode a protein with glucosyltransferase activity. The enzyme was expressed in E. coli as a GST-fusion protein. The purified protein was assayed for its substrate specificity: the enzyme was shown to catalyze the glucosylation of the naturally-occuring 2-cis-abscisate, as well as its 'unnatural' counterpart (-)-ABA.
37. UDP-α-D-glucose + kaempferol 3-O-β-D-glucosyl-(1->2)-β-D-glucoside => kaempferol 3-O-β-D-glucosyl-(1->2)-glucosyl-(1->2)-β-D-glucoside + UDP (EC 2.4.1.240)
   enzyme: flavonol 3-O-glycoside glucosyltransferase [Pisum sativum], gene not recorded; inhibited by UDP (allosteric), UDP; evidence: PMID 160697, 6462109. Note: Glucosyltransferases involved in the production of flavonol triglucoside have been identified in crude enzyme extracts from Pisum sativum seedlings. It could be shown that three different glucosyltransferases are involved in the sequential glucosylation of flavonol aglycones such as kaempferol, quercetin and myrecitin. The partially purified flavonol 3-O-glycoside glucosyltransferase accepted only flavonol diglucosides forming the corresponding flavonol triglucosides but was unable to glucosylate flavonol aglycones or monoglucoside. The enzyme specifically attached glucose to the 2''-position of the kaempferol gentiobiose moiety. Although the enzyme could use TDP-glucose, UDP-glucose was the preferred donor with a threefold higher rate of glucose incorporation [PMID 6462109].
   follows step 27

Pathway name: superpathway of flavones and derivatives biosynthesis (part 4 of 6)
